Pyrimidine metabolism (De novo) in Acinetobacter baumannii ATCC 19606 = CIP 70.34 = JCM 6841
Subsystem of Curated model of A. baumannii ATCC 19606 (BioModels MODEL2406250008), a genome-scale metabolic model of Acinetobacter baumannii ATCC 19606 = CIP 70.34 = JCM 6841. It holds 2 reactions and 1 gene.

1. dihydroorotate oxidase (R301), EC 1.3.3.1
   (S)-Dihydroorotate + Ubiquinone => Ubiquinol + Orotate  (cytoplasm)
   Genes: PROKKA_02371

2. dihydroorotate oxidase (R302), EC 1.3.3.1
   (S)-Dihydroorotate + Menaquinone => Menaquinol + Orotate  (cytoplasm)
   Genes: PROKKA_02371